Target: PHACTR3
Organism: Homo sapiens
Identifier: Q96KR7
Protein name: Phosphatase and actin regulator 3

Regulation collected from pathway and interaction resources:
1. CDK5 (Cyclin-dependent kinase 5) inhibits PHACTR3 [PhosphoSite, SIGNOR, iPTMnet; PMID 21487013]
2. Phosphorylation at Ser318 by CDK5 [PhosphoSite, SIGNOR; PMID 21487013]
3. Binding partners, no direction known: EEF1G [HPRD, SPIKE; PMID 16169070]; PPP1CA [HINT, HPRD, Lit-BM-17; PMID 12925532, 22321011, 28330616, 15231748]

Intercellular roles and location: intracellular